Organism: Azotobacter vinelandii AvOP
Source: RegPrecise 3
Regulator type: Transcription factor
Regulation mode: repressor
Size: 3 genes in 2 operons
Method: comparative genomics reconstruction; positions are relative to the first gene's start codon

Regulated operons:
- nrdA-nrdB. Sites: CCCCTACATATAGGGA at -352 (score 5); CCACTAGATGTTGTGG at -163 (score 5.4). Genes: nrdA (Avin_33290): Ribonucleotide reductase of class Ia (aerobic), alpha subunit (EC 1.17.4.1); nrdB (Avin_33300): Ribonucleotide reductase of class Ia (aerobic), beta subunit (EC 1.17.4.1).
- topA. Site: CCACTATATATAGCGC at -222 (score 5.4). Genes: topA (Avin_14470): DNA topoisomerase I (EC 5.99.1.2).

Regulon: NrdR regulon
Biological process: Deoxyribonucleotide biosynthesis
Effector: Deoxyribonucleotides
Regulator family: NrdR
Regulator locus tag: Avin_06700
Regulog: NrdR - Pseudomonadaceae
